Organism: Homo sapiens

Regulation collected from pathway and interaction resources:
ETV4 (ETS translocation variant 4) induces transcription of [this gene product] [ExTRI, NTNU.Curated; PMID 10026114, 9209098]
TFAP2A (Transcription factor AP-2-alpha) induces transcription of [this gene product] [ExTRI, NTNU.Curated; PMID 9115259]
Small molecules without a cited paper, each acts on [this gene product]: 2733526, 5743, 9444 [CancerDrugsDB]
Binding partners, no direction known: [this gene product] [BioGRID, HINT; PMID 18197, 1978610, 4442, 6112969, 7816801, 8827453, 24047895, 26013825, 28378915, 33187988, 36208545]

Intercellular roles and location: adhesion, cell adhesion, cell surface, cell surface ligand, extracellular, intracellular, plasma membrane, transmembrane

Target: GGT1
Identifier: P19440
Protein name: Glutathione hydrolase 1 proenzyme